EC 5.3.3.9: prostaglandin-A1 Delta-isomerase

Other names: prostaglandin A isomerase
Class: Isomerases (EC 5.-.-.-) > Intramolecular oxidoreductases (EC 5.3.-.-) > Transposing C=C bonds (EC 5.3.3.-)
Reaction catalysed:
- prostaglandin A1 = prostaglandin C1
Rhea reactions: prostaglandin A1 = prostaglandin C1 (RHEA:10460)
Comments:
- Interconverts prostaglandin A1 and prostaglandin C1.
